# Tac3
Organism: Mus musculus
Protein name: Tachykinin-3

Receptors in cell-cell communication lists:
- Tacr1 (Substance-P receptor): listed by OmniPath ligrecextra; stimulation; PMID 8925404, 9190866, 12727971
- Tacr2 (Substance-K receptor): listed by OmniPath ligrecextra; stimulation; PMID 7961636, 8925404, 7682062, 10189055, 9190866
- Tacr3 (Neuromedin-K receptor): listed by OmniPath ligrecextra; stimulation; PMID 7557266, 2176308, 8990205, 11226387, 10189055, 1312036, 9190866, 10866201